Gosuranemab (USAN)
KEGG drug D11293
Also called: Gosuranemab (genetical recombination) (JAN)

## Properties
* Formula: C6434H9930N1706O2014S48
* Exact mass: 144853.3643
* Mol weight: 144943.0298
* Type: Peptide Monoclonal antibody
* Sequence: (Heavy chain) EVHLVESGGA LVKPGGSLRL SCAASGFSFS KYGMSWVRQA PGKGLEWVAT ISSSGSRTYY PDSVKGRFTI SRDNAKNTLY LQMNSLRAED TAMYYCSISW DGAMDYWGQG TTVTVSSAST KGPSVFPLAP CSRSTSESTA ALGCLVKDYF PEPVTVSWNS GALTSGVHTF PAVLQSSGLY SLSSVVTVPS SSLGTKTYTC NVDHKPSNTK VDKRVESKYG PPCPPCPAPE FLGGPSVFLF PPKPKDTLMI SRTPEVTCVV VDVSQEDPEV QFNWYVDGVE VHNAKTKPRE EQFNSTYRVV SVLTVLHQDW LNGKEYKCKV SNKGLPSSIE KTISKAKGQP REPQVYTLPP SQEEMTKNQV SLTCLVKGFY PSDIAVEWES NGQPENNYKT TPPVLDSDGS FFLYSRLTVD KSRWQEGNVF SCSVMHEALH NHYTQKSLSL SLGK (Light chain) DVVMTQSPLS LPVTLGQPAS ISCKSSQSIV HSNGNTYLEW YLQKPGQSPQ LLVYKVSNRF SGVPDRFSGS GSGTDFTLKI SRVEAEDVGT YYCFQGSLVP WAFGGGTKVE IKRTVAAPSV FIFPPSDEQL KSGTASVVCL LNNFYPREAK VQWKVDNALQ SGNSQESVTE QDSKDSTYSL SSTLTLSKAD YEKHKVYACE VTHQGLSSPV TKSFNRGEC (Disulfide bridge: H22-H96, H131-L219, H144-H200, H223-H'223, H226-H'226, H258-H318, H364-H422, H'22-H'96, H'131-L'219, H'144-H'200, H'258-H'318, H'364-H'422, L23-L93, L139-L199, L'23-L'93, L'139-L'199)

## Efficacy
* Anti-tau protein antibody

## Targets
* MAPT (TAU)

## Pathways of the targets
* MAPK signaling pathway (hsa04010)
* Alzheimer disease (hsa05010)
* Pathways of neurodegeneration - multiple diseases (hsa05022)

## Classification
* Target-based classification of drugs > Not elsewhere classified > Cellular process > Cytoskeleton > MAPT (TAU)

## Comment
* Treatment of progressive supranuclear palsy (PSP) and other tauopathies

## Cross-references
* CAS: 1788032-39-2
* PubChem: 384585271
